A biosynthetic gene cluster
Organism: Klebsiella pneumoniae (NCBI taxon 573)
Biosynthetic class: ribosomal, RiPP (RiPP type Lasso peptide; peptidases kleB; precursor peptide kleA, core GSDGPIIEFFNPNGVMHYG; other crosslink between residues 1 and 8 (isopeptide bond with threaded tail))
Locus: NGTK01000002.1, positions 180938-185949
Annotation: completeness unknown, quality questionable.

Genes, in cluster order
- kleA (AZ029_005049, OUH62395.1; 45 aa, + strand): Precursor peptide
- kleB (AZ029_005050, OUH62396.1; 205 aa, + strand): Lasso peptidase-RRE fusion. predicted role: biosynthetic; domains Lasso_Fused_RRE, PF13471
- kleC (AZ029_005051, OUH62397.1; 529 aa, + strand): Lasso peptide cyclase
- kleD (AZ029_005052, OUH62398.1; 585 aa, + strand): ABC-transporter. predicted role: transport
- AZ029_005053 (OUH62399.1; 223 aa, + strand): yedK

References: PMID 28106375, doi:10.1021/acschembio.6b01154

This cluster makes klebsidin (MIBiG BGC0001639).

Compounds
- klebsidin: C93H129N23O27S, 2031.9149 Da; moieties threaded [1]rotaxane; SMILES CCC(C)C1NC(=O)C(C(C)CC)NC(=O)C2CCCN2C(=O)CNC(=O)C(CC(=O)O)NC(=O)C(CO)NC(=O)CNC(=O)CCC(C(=O)NC(CC2=CC=CC=C2)C(=O)NC(CC2=CC=CC=C2)C(=O)NC(CC(N)=O)C(=O)N2CCCC2C(=O)NC(CC(N)=O)C(=O)NCC(=O)NC(C(=O)NC(CCSC)C(=O)NC(CC2=C[NH]C=N2)C(=O)NC(CC2=CC=C(O)C=C2)C(=O)NCC(=O)O)C(C)C)NC1=O; bioactivity: antibacterial at 256.0 micromolar; structure evidence: NMR [doi:10.1021/acschembio.6b01154]; database ids npatlas:NPA028370